Other reactions (part 14 of 36)

ModelSEED model template for mycobacteria. Each reaction is followed by the functional roles that bring it into a model.

NADH + H+ + 4,5-diketo-6-deoxyfructose 1-phosphate <=> NAD + 6-deoxy-5-ketofructose 1-phosphate (rxn10494; gapfilling)
(CH3)2NH + CoM <=> Methyl CoM + monomethylamine (rxn10496; gapfilling)
Isopentenyldiphosphate + methyl-3-hydroxyl diphosphate <=> PPi + 3-hydroxy-geranyl diphsophate (rxn10498; gapfilling)
H2O + 2 NADP + p-hydroxyphenylpyruvate + 4--1-D-Ribitylamino-5-aminouracil <=> 2 NADPH + NH3 + 2 H+ + Oxalate + 7,8-didemethyl-8-hydroxy-5-deazariboflavin (rxn10499; gapfilling)
NADH + H+ + coenzyme F430 precursor 2 <=> NAD + coenzyme f430 precursor 3 (rxn10510; gapfilling)
coenzyme f430 precursor 3 <=> 15,17-seco-F430-17-acid (rxn10511; gapfilling)
O2 + 2 coenzyme ferredoxin 420-2 (reduced) <=> 2 H2O + 2 coenzyme ferredoxin 420-2 (oxidized) (rxn10514; gapfilling)
coenzyme ferredoxin 420-2 (reduced) + methenyl-tetrahydrosarcinapterin <=> H+ + coenzyme ferredoxin 420-2 (oxidized) + N5,N10-methylene-5,6,7,8-tetrahydromethanopterin (rxn10515; gapfilling)
coenzyme ferredoxin 420-2 (reduced) + N5,N10-methylene-5,6,7,8-tetrahydromethanopterin <=> coenzyme ferredoxin 420-2 (oxidized) + N5-methyl-tetrahydrosarcinapterin (rxn10516; gapfilling)
NADPH + H+ + coenzyme ferredoxin 420-2 (oxidized) <=> NADP + coenzyme ferredoxin 420-2 (reduced) (rxn10518; gapfilling)
H2 + coenzyme ferredoxin 420-2 (oxidized) <=> coenzyme ferredoxin 420-2 (reduced) (rxn10519; gapfilling)
CO2 + H+ + 2 ferredoxin (reduced) 2[4Fe-4S] + methanofuran b <=> H2O + 2 ferredoxin (oxidized) 2[4Fe-4S] + formylmethanofuran b (rxn10521; gapfilling)
H+ + formylmethanofuran b + tetrahydrosarcinapterin <=> formyltetrahydrosarcinapterin + methanofuran b (rxn10522; gapfilling)
Isopentenyldiphosphate + 3-hydroxy-farnesyl diphosphate <=> PPi + 3-hydroxy-geranylgeranyl diphosphate (rxn10523; gapfilling)
D-glucose-6-phosphate + coenzyme ferredoxin 420-2 (oxidized) <=> 6-phospho-D-glucono-1-5-lactone + coenzyme ferredoxin 420-2 (reduced) (rxn10524; gapfilling)
L-Glutamate + GTP + coenzyme ferredoxin 420-0 <=> Phosphate + GDP + H+ + coenzyme ferredoxin 420-1 (rxn10525; gapfilling)
L-Glutamate + GTP + coenzyme ferredoxin 420-1 <=> Phosphate + GDP + H+ + coenzyme ferredoxin 420-2 (oxidized) (rxn10526; gapfilling)
L-Glutamate + GTP + coenzyme ferredoxin 420-2 (oxidized) <=> Phosphate + GDP + H+ + coenzyme ferredoxin 420-3 (rxn10527; gapfilling)
L-Glutamate + GTP + coenzyme ferredoxin 420-3 <=> Phosphate + GDP + H+ + coenzyme ferredoxin 420-4 (rxn10528; gapfilling)
L-Glutamate + GTP + coenzyme ferredoxin 420-4 <=> Phosphate + GDP + H+ + coenzyme ferredoxin 420-5 (rxn10529; gapfilling)
L-Glutamate + GTP + coenzyme ferredoxin 420-5 <=> Phosphate + GDP + H+ + coenzyme ferredoxin 420-6 (rxn10530; gapfilling)
L-Glutamate + GTP + coenzyme ferredoxin 420-6 <=> Phosphate + GDP + H+ + coenzyme ferredoxin 420-7 (rxn10531; gapfilling)
H2O + Glycogen <=> D-Glucose + glycogen(n-1) (rxn10533; gapfilling)
2-Oxoglutarate + L-Glutamine + coenzyme ferredoxin 420-2 (reduced) <=> 2 L-Glutamate + coenzyme ferredoxin 420-2 (oxidized) (rxn10535; gapfilling)
Isopentenyldiphosphate + 3-hydroxy-geranyl diphsophate <=> PPi + 3-hydroxy-farnesyl diphosphate (rxn10538; gapfilling)
7,8-Dihydromethanopterin + coenzyme ferredoxin 420-2 (reduced) <=> H4MPT + coenzyme ferredoxin 420-2 (oxidized) (rxn10540; gapfilling)
L-Glutamate + GTP + H4MPT <=> Phosphate + GDP + H+ + tetrahydrosarcinapterin (rxn10544; gapfilling)
H2O + 7,8-dihydropterin-6-ylmethyl-1-(4-aminophenyl)-1-deoxy-D-ribitol 5'-phosphate <=> Phosphate + 7,8-dihydropterin-6-ylmethyl-1-(4-aminophenyl)-1-deoxy-D-ribitol (rxn10545; gapfilling)
ATP + 7,8-dihydropterin-6-ylmethyl-1-(4-aminophenyl)-1-deoxy-5-[1-A-D-ribofuranosyl 5'-diphosphate]-D-ribitol <=> ADP + 7,8-dihydropterin-6-ylmethyl-1-(4-aminophenyl)-1-deoxy-5-[1-A-D-ribofuranosyl 5'-triphosphate]-D-ribitol (rxn10548; gapfilling)
S-Adenosyl-L-methionine + monomethylated 7,8-dihydromethanoterin <=> S-Adenosyl-homocysteine + H+ + 7,8-Dihydromethanopterin (rxn10551; gapfilling)
7,8-dihydropterin-6-ylmethyl-4-(B-D-ribofuranosyl) aminobenzene 5'-phosphate + coenzyme ferredoxin 420-2 (reduced) <=> 7,8-dihydropterin-6-ylmethyl-1-(4-aminophenyl)-1-deoxy-D-ribitol 5'-phosphate + coenzyme ferredoxin 420-2 (oxidized) (rxn10552; gapfilling)
H+ + 2-O-(3'-hydroxy)phytanyl-3-O-phytanyl-sn-glycero-l-phosphoserine <=> CO2 + 2-O-(3'-hydroxy)phytanyl-3-O-phytanyl-sn-glycero-l-phosphoethanolamine (rxn10553; gapfilling)
7 NADPH + 7 H+ + 2-O-(3'-hydroxy)geranyl-3-O-geranyl-sn-glycerol-1-phospho-3'-sn-glycerol <=> 7 NADP + 2-O-(3'-hydroxy)phytanyl-3-O-phytanyl-sn-glycerol-1-phospho-3'-sn-glycerol (rxn10554; gapfilling)
CoA + Indolepyruvate + 2 ferredoxin (oxidized) 2[4Fe-4S] <=> CO2 + H+ + S-2-(Indol-3-yl)acetyl-CoA + 2 ferredoxin (reduced) 2[4Fe-4S] (rxn10561; gapfilling)
CoA + Phenylpyruvate + 2 ferredoxin (oxidized) 2[4Fe-4S] <=> CO2 + H+ + Phenylacetyl-CoA + 2 ferredoxin (reduced) 2[4Fe-4S] (rxn10562; gapfilling)
CoA + p-hydroxyphenylpyruvate + 2 ferredoxin (oxidized) 2[4Fe-4S] <=> CO2 + H+ + 4-Hydroxyphenylacetyl-CoA + 2 ferredoxin (reduced) 2[4Fe-4S] (rxn10563; gapfilling)
NADH + H+ + Isopentenyldiphosphate + coenzyme ferredoxin 420-2 (oxidized) <=> NAD + DMAPP + coenzyme ferredoxin 420-2 (reduced) (rxn10564; gapfilling)
NADPH + H+ + Isopentenyldiphosphate + coenzyme ferredoxin 420-2 (oxidized) <=> NADP + DMAPP + coenzyme ferredoxin 420-2 (reduced) (rxn10565; gapfilling)
GTP + H+ + 2-phospho-L-lactate <=> PPi + lactyl-(2)-diphospho-(5')-guanosine (rxn10567; gapfilling)
CoM + monomethylamine <=> NH3 + Methyl CoM (rxn10572; gapfilling)
Methyl sulfide + CoM <=> MTTL + Methyl CoM (rxn10574; gapfilling)
H+ + formyltetrahydrosarcinapterin <=> H2O + methenyl-tetrahydrosarcinapterin (rxn10575; gapfilling)
H2O + dATP <=> Phosphate + H+ + dADP (rxn10583; gapfilling)
H2O + dCTP <=> Phosphate + H+ + dCDP (rxn10584; gapfilling)
CoA + 2-Oxoglutarate + 2 ferredoxin (oxidized) 2[4Fe-4S] <=> CO2 + H+ + Succinyl-CoA + 2 ferredoxin (reduced) 2[4Fe-4S] (rxn10585; gapfilling)
ATP + CoA + Indoleacetate <=> PPi + AMP + S-2-(Indol-3-yl)acetyl-CoA (rxn10586; gapfilling)
CoA + Pyruvate + 2 ferredoxin (oxidized) 2[4Fe-4S] <=> CO2 + Acetyl-CoA + H+ + 2 ferredoxin (reduced) 2[4Fe-4S] (rxn10588; gapfilling)
CoA + 2-Oxobutyrate + 2 ferredoxin (oxidized) 2[4Fe-4S] <=> CO2 + H+ + Propionyl-CoA + 2 ferredoxin (reduced) 2[4Fe-4S] (rxn10589; gapfilling)
H2O + PRPP <=> Phosphate + H+ + Ribose 1,5-bisphosphate (rxn10591; gapfilling)
Ribose 1,5-bisphosphate <=> D-Ribulose 1,5-bisphosphate (rxn10594; gapfilling)
NADH + 2 H+ + 2-(sulfomethyl)thiazolidine-4-carboxylic acid <=> NAD + sulfoethylcysteine (rxn10598; gapfilling)
S-homocitrate <=> H2O + cis-Homoaconitate (rxn10599; gapfilling)
NAD + L-sulfolactate <=> NADH + H+ + 3-Sulfopyruvate (rxn10601; gapfilling)
NADP + L-sulfolactate <=> NADPH + H+ + 3-Sulfopyruvate (rxn10602; gapfilling)
L-Cysteine + Sulfoacetaldehyde <=> H2O + H+ + 2-(sulfomethyl)thiazolidine-4-carboxylic acid (rxn10603; gapfilling)
H2O + trans-homoaconitate <=> S-homocitrate (rxn10608; gapfilling)
NAD + threo-isohomocitrate <=> NADH + CO2 + 2-oxohexanedioic acid (rxn10612; gapfilling)
H2S2O3 + H2 <=> H+ + Sulfite + H2S (rxn10615; gapfilling)
CoA + 3-Methyl-2-oxobutanoate + 2 ferredoxin (oxidized) 2[4Fe-4S] <=> CO2 + H+ + Isobutyryl-CoA + 2 ferredoxin (reduced) 2[4Fe-4S] (rxn10618; gapfilling)
Fumarate + Menaquinol6 <=> Succinate + Menaquinone6 (rxn10619; gapfilling)
Fe+2 + sirohydrochlorin 2 <=> 2 H+ + Siroheme (rxn10623; gapfilling)
4-Oxobutanoate + Isochorismate <=> Pyruvate + SHCHC (rxn10626; gapfilling)
S-Adenosyl-L-methionine + cyclopropanated methoxy-meroacid ACP (1 cyclopropane ring) <=> S-Adenosyl-homocysteine + H+ + cyclopropanated methoxy-meroacid ACP (2 cyclopropane rings) (rxn10629; gapfilling)
AMP + 2 H+ + cyclopropanated methyl hydroxy keto meroacid ACP (1 cyclopropane ring) <=> ACP + cyclopropanated methyl hydroxy keto meroacid AMP (1 cyclopropane ring) (rxn10634; gapfilling)
CoA + 2 H+ + hexacosanoate <=> H2O + Hexacosanoyl-CoA (rxn10638; gapfilling)
AMP + 2 H+ + cyclopropanated methyl hydroxy methoxy meroacid ACP (1 cyclopropane ring) <=> ACP + cyclopropanated methyl hydroxy methoxy meroacid AMP (1 cyclopropane ring) (rxn10644; gapfilling)
2 H+ + Glycerol-3-phosphate + 10methyl stearyoyl-ACP <=> ACP + 1-Acyl-sn-glycerol 3-phosphate (branched C19:0) (rxn10645; gapfilling)
AMP + 2 H+ + cyclopropanated keto-meroacid ACP (2 cyclopropane rings) <=> ACP + cyclopropanated keto-meroacid AMP (2 cyclopropane rings) (rxn10651; gapfilling)
ACP + phenol palmitic coenzyme A <=> CoA + 2 H+ + phenol palmitic acid ACP (rxn10653; gapfilling)
S-Adenosyl-L-methionine + methyl hydroxy methoxy meroacid ACP <=> S-Adenosyl-homocysteine + H+ + cyclopropanated methyl hydroxy methoxy meroacid ACP (1 cyclopropane ring) (rxn10655; gapfilling)
ATP + ACP + 10-methylstearic acid <=> PPi + AMP + H+ + 10methyl stearyoyl-ACP (rxn10658; gapfilling)
AMP + 2 H+ + cyclopropanated methoxy-meroacid ACP (2 cyclopropane rings) <=> ACP + cyclopropanated methoxy-meroacid AMP (2 cyclopropane rings) (rxn10661; gapfilling)
7 H2O + ATP + 7 NAD + 8 CoA + 6 FAD + hexadecenoate <=> 7 NADH + PPi + AMP + 8 Acetyl-CoA + 7 H+ + 6 FADH2 (rxn10663; gapfilling)
D-Arabinose + 3 decaprenylphosphoryl-beta-D-arabinofuranose <=> 3 (E,E,E,E,E,E,E,Z,Z) decaprenyl phosphate + tetra-arabinofuranoside (rxn10664; gapfilling)
3 NADPH + O2 + 4 H+ + Malonyl-CoA + Myristic acid <=> 3 H2O + 3 NADP + CoA + CO2 + hexadecenoate (rxn10665; gapfilling)
D-Arabinose + 5 decaprenylphosphoryl-beta-D-arabinofuranose <=> 5 (E,E,E,E,E,E,E,Z,Z) decaprenyl phosphate + hexa arabinofuranoside (rxn10666; gapfilling)
3 NADPH + O2 + 4 H+ + Malonyl-CoA + Palmitate <=> 3 H2O + 3 NADP + CoA + CO2 + octadecenoate (rxn10667; gapfilling)
H+ + 1-hexadecanoyl-sn-glycerol 3-phosphate + 10methyl stearyoyl-ACP <=> ACP + 1,2-sn-glycerol 3-phosphate (rxn10670; gapfilling)
3-phosphoadenylylsulfate + TRHL <=> Adenosine 3-5-bisphosphate + H+ + trehalose 2 sulfate (rxn10671; gapfilling)
L-Inositol + cdp diacylglycerol (C16:0, C19:0) <=> CMP + H+ + phosphatidyl 1D myo inositol (C16:0, C19:0) (rxn10672; gapfilling)
4 H+ + Palmitate + TRHL + hepta-methyl triacontanoic acid (C30:0, plus 7 methyl branches) + 2 octa-methyl tetracontatricosanoic acid (C34:0, 8 methyl-branched carbons) <=> 4 H2O + tetra-acyl trehalose (rxn10674; gapfilling)
H2O + Phosphatidylglycerophosphate (hexadecanoyl, tuberculostearoyl, C16:0, C19:0) <=> Phosphate + H+ + Phosphatidylglycerol (hexadecanoyl, methylstearoyl) (rxn10676; gapfilling)
acyl phosphatidylinositol mannoside di-mannose (tuberculosis) + (E,E,E,E,E,E,E,Z,Z) decaprenyl mannose phosphate <=> acyl phosphatidylinositol mannoside tri-mannose (tuberculosis) + (E,E,E,E,E,E,E,Z,Z) decaprenyl phosphate (rxn10677; gapfilling)
2 Phosphatidylglycerol (hexadecanoyl, methylstearoyl) <=> Glycerol + cardiolipin (dihexadecanoyl, dimethylstearoyl) (rxn10678; gapfilling)
CTP + 1,2-sn-glycerol 3-phosphate <=> PPi + cdp diacylglycerol (C16:0, C19:0) (rxn10679; gapfilling)
H2O + decaprenylphosphoryl-beta-D-5-phosphoarabinofuranose <=> Phosphate + H+ + decaprenylphosphoryl-beta-D-arabinofuranose (rxn10681; gapfilling)
10 NADPH + 15 H+ + 4 Malonyl-CoA + D-methylmalonyl-CoA + octanoate <=> 5 H2O + 10 NADP + 5 CoA + 5 CO2 + 10-methylstearic acid (rxn10682; gapfilling)
2 NADPH + 3 H+ + Palmitate + D-methylmalonyl-CoA <=> H2O + 2 NADP + CoA + CO2 + methyl octadecanoate (rxn10683; gapfilling)
GDP-mannose + phosphatidylinositol mannoside tetra-mannose (tuberculosis) <=> GDP + H+ + phosphatidylinositol mannoside penta-mannose (tuberculosis) (rxn10684; gapfilling)
ATP + CoA + H+ + phthiocerol precursor <=> PPi + AMP + phthiocerol precursor bound coenzyme A (rxn10688; gapfilling)
decaprenylphosphoryl-beta-D-arabinofuranose + galactofuranosyl(30)-rhamanosyl-N-acetylglucosamyl-undecaprenyl diphosphate (M tb) <=> arabinofuranose-galactofuranosyl(30)-rhamanosyl-N-acetylglucosamyl-undecaprenyl diphosphate (M tb) + (E,E,E,E,E,E,E,Z,Z) decaprenyl phosphate (rxn10690; gapfilling)
NADPH + S-Adenosyl-L-methionine + phenolic phthiodiolone <=> NADP + S-Adenosyl-homocysteine + phenolphtiocerol (rxn10691; gapfilling)
H2O + phenolic phthiocerol precursor bound ACP <=> ACP + phenolic phthiocerol precursor (rxn10692; gapfilling)
Glycerol-3-phosphate + cdp diacylglycerol (C16:0, C19:0) <=> CMP + Phosphatidylglycerophosphate (hexadecanoyl, tuberculostearoyl, C16:0, C19:0) (rxn10694; gapfilling)
arabinofuranose-galactofuranosyl(30)-rhamanosyl-N-acetylglucosamyl-undecaprenyl diphosphate (M tb) + arabinan complex (Mtb) <=> H2O + arabinan-arabinofuranose-galactofuranosyl(30)-rhamanosyl-N-acetylglucosamyl-undecaprenyl diphosphate (M tb) (rxn10695; gapfilling)
acyl phosphatidylinositol mannoside tri-mannose (tuberculosis) + (E,E,E,E,E,E,E,Z,Z) decaprenyl mannose phosphate <=> acyl phosphatidylinositol mannoside tetra-mannose (tuberculosis) + (E,E,E,E,E,E,E,Z,Z) decaprenyl phosphate (rxn10696; gapfilling)
H2O + phthiocerol precursor bound ACP <=> ACP + phthiocerol precursor (rxn10699; gapfilling)
NADPH + S-Adenosyl-L-methionine + phthiodolone <=> NADP + S-Adenosyl-homocysteine + phthiocerol A (rxn10700; gapfilling)
GDP-mannose + phosphatidylinositol mannoside di-mannose (tuberculosis) <=> GDP + H+ + phosphatidylinositol mannoside tri-mannose (tuberculosis) (rxn10701; gapfilling)
4 S-Adenosyl-L-methionine + fucose rhamnose rhamnose phenol phthiocerol dimycocerosate (Mtb) <=> 4 S-Adenosyl-homocysteine + 4 H+ + phenolic glycolipid (Mtb) (rxn10703; gapfilling)
Glycerol-3-phosphate + cdp diacylglycerol (C19:0, C19:0) <=> CMP + Phosphatidylglycerophosphate (dituberculostearoyl, C19:0) (rxn10704; gapfilling)
2 NADPH + 3 H+ + D-methylmalonyl-CoA + Arachidic acid <=> H2O + 2 NADP + CoA + CO2 + methyl behenic acid (rxn10705; gapfilling)
ATP + CoA + Arachidic acid <=> PPi + AMP + arachidyl coenzyme A (rxn10706; gapfilling)
Undecaprenyl diphospho N-acetyl-glucosamine + dTDP-rhamnose <=> H+ + dTDP + rhamanosyl-N-acetylglucosamyl-undecaprenyl diphosphate (rxn10707; gapfilling)
10 NADPH + 14 H+ + 2 Malonyl-CoA + 2 D-methylmalonyl-CoA + phenol palmitic acid ACP <=> 5 H2O + 10 NADP + 4 CoA + 2 CO2 + phenolic phthiocerol precursor bound ACP (rxn10708; gapfilling)
GDP-mannose + phosphatidylinositol mannoside penta-mannose (tuberculosis) <=> GDP + H+ + phosphatidylinositol mannoside hexa-mannose (tuberculosis) (rxn10711; gapfilling)
H2O + cdp diacylglycerol (C16:0, C19:0) <=> CMP + H+ + 1,2-sn-glycerol 3-phosphate (rxn10713; gapfilling)
H2O + Phosphatidylglycerophosphate (dituberculostearoyl, C19:0) <=> Phosphate + H+ + Phosphatidylglycerol (dimethylstearoyl, C19:0) (rxn10714; gapfilling)
2 H+ + phenolphtiocerol + 2 tetra-methyl octacosanoate <=> 2 H2O + phenol phthiocerol dimycocerosate (Mtb) (rxn10716; gapfilling)
16 NADPH + 16 H+ + 8 Malonyl-acyl-carrierprotein- + 4-hydroxybenzoyl ACP <=> 8 H2O + 16 NADP + 8 CO2 + 8 ACP + phenol palmitic acid ACP (rxn10718; gapfilling)
12 D-Arabinose + 8 mannose capped hexa arabinofuranoside + 12 tetra-arabinofuranoside <=> 32 H2O + arabinan complex (Mtb) (rxn10719; gapfilling)
ACP + phthiocerol precursor bound coenzyme A <=> CoA + 2 H+ + phthiocerol precursor bound ACP (rxn10720; gapfilling)
dTDP-rhamnose + phenol phthiocerol dimycocerosate (Mtb) <=> H+ + dTDP + rhamnose phenol phthiocerol dimycocerosate (Mtb) (rxn10721; gapfilling)
GDP-L-fucose + rhamnose rhamnose phenol phthiocerol dimycocerosate (Mtb) <=> GDP + H+ + fucose rhamnose rhamnose phenol phthiocerol dimycocerosate (Mtb) (rxn10727; gapfilling)
2 NADPH + 3 H+ + D-methylmalonyl-CoA + hepta-methyl triacontanoic acid (C30:0, plus 7 methyl branches) <=> H2O + 2 NADP + CoA + CO2 + octa-methyl dotriacontanoic acid (C32:0 with 7 methyl branches) (rxn10728; gapfilling)
ATP + 2 O2 + 2 L-Lysine + L-Serine + SALC + (R)-3-Hydroxybutanoate + Octadecenoyl-CoA <=> 5 H2O + ADP + Phosphate + CoA + CO2 + 2 H+ + mycobactin T (rxn10730; gapfilling)
2 NADPH + 3 H+ + D-methylmalonyl-CoA + hexa-methyl triacontanoic acid (C30:0, plus 6 methyl branches) <=> H2O + 2 NADP + CoA + CO2 + hepta-methyl dotriacontanoic acid (7 methyl branches) (rxn10731; gapfilling)
Palmitoyl-CoA + phosphatidylinositol mannoside di-mannose (tuberculosis) <=> CoA + acyl phosphatidylinositol mannoside di-mannose (tuberculosis) (rxn10732; gapfilling)
2 NADPH + 3 H+ + D-methylmalonyl-CoA + penta-methyl octacosanoate <=> H2O + 2 NADP + CoA + CO2 + hexa-methyl triacontanoic acid (C30:0, plus 6 methyl branches) (rxn10733; gapfilling)
GDP-mannose + phosphatidyl 1D myo inositol (C16:0, C19:0) <=> GDP + H+ + phosphatidylinositol mannoside (tuberculosis) (rxn10734; gapfilling)
2 NADPH + 3 H+ + D-methylmalonyl-CoA + methyl octadecanoate <=> H2O + 2 NADP + CoA + CO2 + di-methyl arachic acid (rxn10735; gapfilling)
5-phosphoarabinose pyrophosphate + (E,E,E,E,E,E,E,Z,Z) decaprenyl phosphate <=> PPi + H+ + decaprenylphosphoryl-beta-D-5-phosphoarabinofuranose (rxn10740; gapfilling)
2 H+ + TRHL + methoxy mycolate (1 cyclopropanated ring) + mycolate (2 cyclopropanated rings) <=> 2 H2O + trehalose dimycolate (alpha mycolate+methoxymycolate) (rxn10741; gapfilling)
4 H+ + Palmitate + hepta-methyl triacontanoic acid (C30:0, plus 7 methyl branches) + 2 octa-methyl tetracontatricosanoic acid (C34:0, 8 methyl-branched carbons) + trehalose 2 sulfate <=> 4 H2O + sulfonated tetra-acyl trehalose (rxn10742; gapfilling)
GDP-mannose + phosphatidylinositol mannoside (tuberculosis) <=> GDP + H+ + phosphatidylinositol mannoside di-mannose (tuberculosis) (rxn10743; gapfilling)
H+ + phenolic phthiocerol precursor <=> CO2 + phenolic phthiodiolone (rxn10744; gapfilling)
GDP-mannose + phosphatidylinositol mannoside tri-mannose (tuberculosis) <=> GDP + H+ + phosphatidylinositol mannoside tetra-mannose (tuberculosis) (rxn10745; gapfilling)
2 NADPH + 3 H+ + D-methylmalonyl-CoA + hexa-methyl octacosanoate <=> H2O + 2 NADP + CoA + CO2 + hepta-methyl triacontanoic acid (C30:0, plus 7 methyl branches) (rxn10746; gapfilling)
NADPH + O2 + H+ + octa-methyl tetracontatricosanoic acid (C34:0, 8 methyl-branched carbons) <=> H2O + NADP + 10 hydroxy octa-methyl tetracontatricosanoic acid (C34:0, 8 methyl-branched carbons, 1 hydroxylated carbon) (rxn10747; gapfilling)
2 NADPH + 3 H+ + D-methylmalonyl-CoA + hepta-methyl dotriacontanoic acid (7 methyl branches) <=> H2O + 2 NADP + CoA + CO2 + octa-methyl tetracontatricosanoic acid (C34:0, 8 methyl-branched carbons) (rxn10750; gapfilling)
GDP-mannose + (E,E,E,E,E,E,E,Z,Z) decaprenyl phosphate <=> GDP + H+ + (E,E,E,E,E,E,E,Z,Z) decaprenyl mannose phosphate (rxn10751; gapfilling)
ATP + 4-Hydroxybenzoate + ACP <=> PPi + AMP + H+ + 4-hydroxybenzoyl ACP (rxn10752; gapfilling)
5-L-Glutamyl-L-alanine <=> L-Alanine + 5-Oxoproline (rxn10753; gapfilling)
2 NADPH + 3 H+ + D-methylmalonyl-CoA + di-methyl arachic acid <=> H2O + 2 NADP + CoA + CO2 + tri-methyl behenic acid (rxn10754; gapfilling)
2 H+ + phthiocerol A + 2 tetra-methyl octacosanoate <=> 2 H2O + phthiocerol dimycocerosate A (Mtb) (rxn10756; gapfilling)
GDP-mannose + acyl phosphatidylinositol mannoside (tuberculosis) <=> GDP + H+ + acyl phosphatidylinositol mannoside di-mannose (tuberculosis) (rxn10757; gapfilling)
dTDP-rhamnose + rhamnose phenol phthiocerol dimycocerosate (Mtb) <=> H+ + dTDP + rhamnose rhamnose phenol phthiocerol dimycocerosate (Mtb) (rxn10760; gapfilling)
H+ + phthiocerol precursor <=> CO2 + phthiodolone (rxn10762; gapfilling)
Palmitoyl-CoA + acyl phosphatidylinositol mannoside di-mannose (tuberculosis) <=> CoA + di-acyl phosphatidylinositol mannoside di-mannose (tuberculosis) (rxn10763; gapfilling)
Palmitoyl-CoA + phosphatidylinositol mannoside (tuberculosis) <=> CoA + acyl phosphatidylinositol mannoside (tuberculosis) (rxn10764; gapfilling)
H2 + 2 ferredoxin (oxidized) 2[4Fe-4S] <=> 2 H+ + 2 ferredoxin (reduced) 2[4Fe-4S] (rxn10767; gapfilling)
GTP + Adenosine <=> AMP + GDP + H+ (rxn10768; gapfilling)
Adenosine + dGTP <=> AMP + H+ + dGDP (rxn10769; gapfilling)
Dithiothreitol + Selenocysteine <=> L-Alanine + H+ + Oxidized dithiothreitol + Selenide (rxn10771; gapfilling)
ATP + meso-2,6-Diaminopimelate + UDP-N-glycolylmuramoyl-L-alanyl-D-glutamate <=> ADP + Phosphate + H+ + UDP-N-glycolylmuramoyl-L-alanyl-D-gamma-glutamyl-meso-2,6-diaminopimelate (rxn10774; gapfilling)
ATP + Ala-Ala + UDP-N-glycolylmuramoyl-L-alanyl-D-gamma-glutamyl-meso-2,6-diaminopimelate <=> ADP + Phosphate + H+ + UDP-N-glycolylmuramoyl-L-alanyl-D-glutamyl-meso-2,6-diaminopimeloyl-D-alanyl-D-alanine (rxn10775; gapfilling)
UDP-N-acetylglucosamine + Undecaprenyl-diphospho-N-glycolylmuramoyl-L-alanyl-D-glutamyl-meso-2,6-diaminopimeloyl-D-alanyl-D-alanine <=> UDP + H+ + Undecaprenyl-diphospho-N-glycolylmuramoyl-(N-acetylglucosamine)-L-ala-D-glu-meso-2,6-diaminopimeloyl-D-ala-D-ala (rxn10776; gapfilling)
Undecaprenylphosphate + UDP-N-glycolylmuramoyl-L-alanyl-D-glutamyl-meso-2,6-diaminopimeloyl-D-alanyl-D-alanine <=> UMP + Undecaprenyl-diphospho-N-glycolylmuramoyl-L-alanyl-D-glutamyl-meso-2,6-diaminopimeloyl-D-alanyl-D-alanine (rxn10778; gapfilling)
PRPP + (E,E,E,E,E,E,E,Z,Z) decaprenyl phosphate <=> PPi + decaprenylphosphoryl-beta-D-5-phosphoribose (rxn10784; gapfilling)
H2O + decaprenylphosphoryl-beta-D-5-phosphoribose <=> Phosphate + decaprenylphosphoryl-beta-D-5-ribose (rxn10786; gapfilling)
decaprenylphosphoryl-beta-D-5-ribose <=> decaprenylphosphoryl-beta-D-arabinofuranose (rxn10787; gapfilling)
2 H2O + GTP <=> 2 Phosphate + 2 H+ + GMP (rxn10791; gapfilling)
0.5 O2 + 2 Cytochrome c2+ <=> H2O + 2 Cytochrome c3+ (rxn10792; gapfilling)
S-Dihydroorotate + Menaquinone6 <=> Orotate + Menaquinol6 (rxn10793; gapfilling)
NO + O2- <=> Nitrate (rxn10795; gapfilling)
Acetyl-CoA + cys-1D-myo-inositol 2-deoxy-D-glucopyranoside <=> CoA + H+ + mycothiol (reduced) (rxn10796; gapfilling)
NADPH + H+ + Q <=> NADP + QH2 (rxn10799; gapfilling)
N-Acetyl-D-glucosamine + Inositol 1-phosphate <=> Phosphate + 1D-myo-inositol 2-Acetamido-2-deoxy-D-glucopyranoside (rxn10801; gapfilling)
H2O + mycothiol conjugated aldehyde <=> Formate + H+ + mycothiol (reduced) (rxn10803; gapfilling)
H2O + 1D-myo-inositol 2-Acetamido-2-deoxy-D-glucopyranoside <=> Acetate + 1D-myo-inositol 2-deoxy-D-glucopyranoside (rxn10807; gapfilling)
ATP + L-Cysteine + 1D-myo-inositol 2-deoxy-D-glucopyranoside <=> PPi + AMP + H+ + cys-1D-myo-inositol 2-deoxy-D-glucopyranoside (rxn10813; gapfilling)
H2O + maltooligosyltrehalose <=> TRHL + Maltopentaose (rxn10817; gapfilling)
NADPH + O2 + Menadione <=> H2O + NADP + phthiocol (oxidized) (rxn10849; gapfilling)
H2O + Lactose-6-phosphate <=> D-Glucose + 6-Phospho-D-galactose (rxn10852; gapfilling)
H2O + 1.5 O2 + Phosphate + Pyruvate + H+ <=> CO2 + 2 H2O2 + Acetylphosphate (rxn10878; gapfilling)
2 H2O + UDP-N-acetylglucosamine <=> Phosphate + 2 H+ + UMP + N-Acetyl-D-glucosamine (rxn10887; gapfilling)
D-Lactate + Menaquinone6 <=> Pyruvate + Menaquinol6 (rxn10900; gapfilling)
NAD + D-glucose-6-phosphate <=> NADH + H+ + 6-phospho-D-glucono-1-5-lactone (rxn10902; gapfilling)
NADPH + Myristoyl-ACP + Malonyl-acyl-carrierprotein- <=> NADP + CO2 + 2 H+ + R-3-hydroxypalmitoyl-acyl-carrierprotein- + ACP (rxn10937; gapfilling)
CoA + Pyruvate + FMN + H+ <=> CO2 + Acetyl-CoA + FMNH2 (rxn10951; gapfilling)
16 NADPH + 15 H+ + Acetoacetyl-ACP + 7 Malonyl-acyl-carrierprotein- <=> 8 H2O + 16 NADP + 7 CO2 + 7 ACP + Octadecanoyl-ACP (rxn10954; gapfilling)
H+ + Nitrate + trdrd <=> H2O + Nitrite + trdox (rxn10966; gapfilling)
FADH2 + Menaquinone6 <=> FAD + Menaquinol6 (rxn10981; gapfilling)
L-Malate + Menaquinone6 <=> Oxaloacetate + Menaquinol6 (rxn10985; gapfilling)
NADPH + H+ + Malonyl-acyl-carrierprotein- + Palmitoyl-ACP <=> NADP + CO2 + ACP + R-3-Hydroxyoctadecanoyl-acyl-carrierprotein- (rxn10994; gapfilling)
NADPH + H+ + Menaquinone6 <=> NADP + Menaquinol6 (rxn10995; gapfilling)
UTP + H+ + D-Glucosamine1-phosphate <=> PPi + UDP-glucosamine (rxn10996; gapfilling)
H2O + FAD + 2-Oxoglutarate <=> CO2 + Succinate + FADH2 (rxn11004; gapfilling)
5-10-Methylenetetrahydrofolate + dUMP + FMNH2 <=> FMN + Tetrahydrofolate + dTMP (rxn11007; gapfilling)
H2O + Cystathionine <=> NH3 + 2-Oxobutyrate + Cysteine (rxn11079; gapfilling)
NAD + L-Threonine <=> NADH + H+ + 2-Amino-acetoacetate (rxn11130; gapfilling)
H+ + L-Malate <=> CO2 + L-Lactate (rxn11132; gapfilling)
Phosphate + Maltose <=> D-Glucose + Glucose-1-phosphate (rxn11139; gapfilling)
H2O + Methacrylyl-CoA <=> 3-Hydroxyisobutyryl-CoA (rxn11152; gapfilling)
Pyruvate + L-Glutamate <=> 2-Oxoglutarate + D-Alanine (rxn11174; gapfilling)
L-Phenylalanine + 4-methylthio 2-oxobutyrate <=> L-Methionine + Phenylpyruvate (rxn11200; gapfilling)
L-Phenylalanine + p-hydroxyphenylpyruvate <=> L-Tyrosine + Phenylpyruvate (rxn11201; gapfilling)
L-Tryptophan + 4MOP <=> L-Leucine + Indolepyruvate (rxn11202; gapfilling)
L-Tryptophan + 3MOP <=> Indolepyruvate + L-Isoleucine (rxn11203; gapfilling)
L-Tryptophan + p-hydroxyphenylpyruvate <=> L-Tyrosine + Indolepyruvate (rxn11205; gapfilling)
L-Tyrosine + 4MOP <=> L-Leucine + p-hydroxyphenylpyruvate (rxn11206; gapfilling)
L-Tyrosine + 3MOP <=> L-Isoleucine + p-hydroxyphenylpyruvate (rxn11207; gapfilling)
L-Tyrosine + 4-methylthio 2-oxobutyrate <=> L-Methionine + p-hydroxyphenylpyruvate (rxn11208; gapfilling)
L-Phenylalanine + 4MOP <=> L-Leucine + Phenylpyruvate (rxn11209; gapfilling)
L-Phenylalanine + 3MOP <=> Phenylpyruvate + L-Isoleucine (rxn11210; gapfilling)
5-Dehydroquinate <=> H2O + 5-Dehydroshikimate (rxn11213; gapfilling)
NAD + 3-Isopropylmalate <=> NADH + CO2 + 4MOP (rxn11245; gapfilling)
L-Glutamine + Chorismate <=> Pyruvate + L-Glutamate + H+ + ABEE (rxn11258; gapfilling)
ribose-5-phosphate + dATP <=> H+ + PRPP + dAMP (rxn11267; gapfilling)
Xylose <=> beta-D-Xylose (rxn11288; gapfilling)
L-Arabinose <=> beta-L-Arabinose (rxn11289; gapfilling)
LACT <=> beta-Lactose (rxn11290; gapfilling)
L-Methionine + 4MOP <=> L-Leucine + 4-methylthio 2-oxobutyrate (rxn11346; gapfilling)
L-Methionine + 3MOP <=> L-Isoleucine + 4-methylthio 2-oxobutyrate (rxn11347; gapfilling)
L-Methionine + Indolepyruvate <=> L-Tryptophan + 4-methylthio 2-oxobutyrate (rxn11348; gapfilling)
0.5 O2 + p-hydroxyphenylpyruvate <=> CO2 + 4-Hydroxyphenylacetate (rxn11349; gapfilling)
ATP + D-Ribose + Nicotinamide <=> H2O + ADP + Nicotinamide ribonucleotide (rxn11355; gapfilling)
GDP-mannose + DMAPP <=> GDP + M_Polyprenyl_mannose (rxn11358; gapfilling)
keto mycolate (1 cyclopropanated rings) + M_Polyprenyl_mannose <=> M_PPM_keto_mycolate__1_cyclopropanated_rings (rxn11362; gapfilling)
H+ + Trehalose 6-phosphate + M_PPM_mycolate___2_cyclopropanated_rings <=> M_Polyprenyl_mannose + M_trehalose_mycolate_phosphate_2_cyclopropanated_rings (rxn11364; gapfilling)
H+ + Trehalose 6-phosphate + M_PPM_methoxy_mycolate__2_cyclopropanated_rings <=> M_Polyprenyl_mannose + M_trehalose_methoxy_mycolate_phosphate_2_cyclopropanated_rings (rxn11365; gapfilling)
Acetyl-CoA + H+ + Butyrate <=> Acetate + M_Butyrate_Coa (rxn11378; gapfilling)
NAD + M_3_Hydroxybutyryl_CoA <=> NADH + 2 H+ + Acetoacetyl-CoA (rxn11381; gapfilling)
FAD + H+ + 2-Methylbutyryl-CoA <=> FADH2 + M_2Methyl_but_2_enoyl_CoA (rxn11384; gapfilling)
H2O + M_2Methyl_but_2_enoyl_CoA <=> H+ + 2-methyl-3-hydroxy-butyryl-CoA (rxn11385; gapfilling)
2-Oxoglutarate + L-Valine <=> L-Glutamate + M_2_Keto_isovalerate (rxn11388; gapfilling)
NAD + CoA + H+ + M_2_Keto_isovalerate <=> NADH + CO2 + M_Isobutyryl_CoA (rxn11389; gapfilling)
FAD + M_Isobutyryl_CoA <=> FADH2 + M_Methylacrylyl_CoA (rxn11390; gapfilling)
H2O + M_Methylacrylyl_CoA <=> M_3_Hydroxy_isobutyryl_CoA (rxn11391; gapfilling)
H2O + M_3_Hydroxy_isobutyryl_CoA <=> CoA + 2 H+ + M_3_Hydroxy_isobutyrate (rxn11392; gapfilling)
NAD + M_3_Hydroxy_isobutyrate <=> NADH + H+ + M_R_Methylmalonate_semialdehyde (rxn11393; gapfilling)
NAD + CoA + M_R_Methylmalonate_semialdehyde <=> NADH + CO2 + Propionyl-CoA (rxn11394; gapfilling)
Acetyl-CoA + dTDP-4-amino-4,6-dideoxy-D-galactose <=> CoA + H+ + dTDP-4-acetamido-4,6-dideoxy-D-galactose (rxn11409; gapfilling)
ATP + fructoselysine <=> ADP + H+ + Fructoselysine 6-phosphate (rxn11510; conditional)
H2O + Fructoselysine 6-phosphate <=> L-Lysine + D-glucose-6-phosphate (rxn11511; conditional)
Pyruvate + H+ + Glycolate <=> H2O + 5-Hydroxy-2,4-dioxopentanoate (rxn11554; gapfilling)
NADPH + O2 + H+ + Cholesterol <=> H2O + NADP + Cholesterol-5alpha,6alpha-epoxide (rxn11556; conditional)
O2 + D-Arabinono-1,4-lactone <=> H2O2 + H+ + Dehydro-D-arabinono-1,4-lactone (rxn11561; conditional)
  requires: D-arabinono-1,4-lactone oxidase (EC 1.1.3.37)
ATP + H2CO3 + Geranoyl-CoA <=> ADP + Phosphate + H+ + Isohexenyl-glutaconyl-CoA (rxn11569; conditional)
beta-Carotene <=> Lycopene (rxn11573; gapfilling)
GDP-mannose + Glucomannan <=> GDP + H+ + Glucomannan longer by one mannose unit (rxn11575; conditional)
UDP-L-rhamnose + Flavonol 3-O-D-glucoside <=> UDP + H+ + Flavonol 3-O-rutinoside (rxn11579; conditional)
dATP + Depurinated DNA <=> Deoxyribose triphosphate + DNA adenine (rxn11580; conditional)
L-Glutamine + D-Glutamyl-peptide <=> NH3 + 5-L-Glutamyl-D-glutamyl-peptide (rxn11585; conditional)
Acetyl-CoA + N-Hydroxyarylamine <=> CoA + N-(Acetyloxy)benzenamine (rxn11588; conditional)
NAD + 2-Dehydro-3-deoxy-D-pentonate <=> NADH + H+ + 5-Hydroxy-2,4-dioxopentanoate (rxn11600; gapfilling)
2 H+ + Methanol + 5-Hydroxybenzimidazolylcob(I)amide <=> H2O + Co-Methyl-Co-5-hydroxybenzimidazolylcobamide (rxn11601; conditional)
UDP-N-acetylglucosamine + beta-D-Galactosyl-1,3-(N-acetyl-beta-D-glucosaminyl-1,6)-N-acetyl-D- galactosaminyl-R <=> UDP + H+ + N-Acetyl-beta-D-glucosaminyl-1,3-beta-D-galactosyl-1,3-(N-acetyl- beta-D-glucosaminyl-1,6)-N-acetyl-D-galactosaminyl-R (rxn11613; conditional)
NADPH + O2 + H+ + 19-Hydroxyandrostenedione <=> 2 H2O + NADP + 19-Oxoandrostendione (rxn11616; gapfilling)
H2O + 5,6beta-Epoxy-5beta-cholestane <=> 5alpha-Cholestan-5alpha,6beta-diol (rxn11622; conditional)
H2O + 5,6alpha-Epoxy-5alpha-cholestane <=> 5alpha-Cholestan-5alpha,6beta-diol (rxn11623; conditional)
Aquacobalamin + 2-Hydroxypropylphosphonate <=> H2O + Phosphonoacetaldehyde + Methylcobalamin (rxn11649; gapfilling)
H2O + 2 O2 + Adenosine <=> 2 H2O2 + H+ + 9-Riburonosyladenine (rxn11659; conditional)
  requires: nucleoside oxidase (H2O2-forming) (EC 1.1.3.39)
H2O + O2 + 5'-Dehydroadenosine <=> H2O2 + H+ + 9-Riburonosyladenine (rxn11660; conditional)
  requires: nucleoside oxidase (H2O2-forming) (EC 1.1.3.39)
NADH + O2 + 3beta-Hydroxy-4beta-methyl-5alpha-cholest-7-ene-4alpha-carbaldehyde <=> H2O + NAD + 3beta-Hydroxy-4beta-methyl-5alpha-cholest-7-ene-4alpha-carboxylate (rxn11661; conditional)
O2 + 2 5'-Oxoinosine <=> 2 H+ + 2 9-Riburonosylhypoxanthine (rxn11662; conditional)
  requires: nucleoside oxidase (EC 1.1.3.28)
H2O + NH3 + Acetylphosphate + trdox <=> Phosphate + Glycine + H+ + trdrd (rxn11676; conditional)
H2O + Methanamine + Acetylphosphate + trdox <=> Phosphate + H+ + Sarcosine + trdrd (rxn11677; conditional)
H2O + Acetylphosphate + (CH3)3N + trdox <=> Phosphate + H+ + BET + trdrd (rxn11678; conditional)
  requires: betaine reductase (EC 1.21.4.4)
dGTP + Depurinated DNA <=> Deoxyribose triphosphate + DNA containing guanine (rxn11679; conditional)
H2O + Terephthalate <=> Benzoate + H2CO3 (rxn11689; gapfilling)
D-Threonine <=> Glycine + Acetaldehyde (rxn11729; conditional)
ATP + 2-Oxoglutarate + H2CO3 <=> ADP + Phosphate + H+ + Oxalosuccinate (rxn11735; conditional)
NADPH + O2 + H+ + Androstenedione <=> H2O + NADP + Testololactone (rxn11739; conditional)
NADPH + O2 + 17alpha-Hydroxyprogesterone <=> H2O + NADP + Acetate + Androstenedione (rxn11740; conditional)
H2O + 2 O2 + Choline <=> 2 H2O2 + H+ + BET (rxn11744; conditional)
  requires: choline oxidase (EC 1.1.3.17)
Ribose <=> beta-D-Ribofuranose (rxn11775; conditional)
1-Hydroxyalkyl-sn-glycerol <=> Glycerol + RCHO (rxn11883; gapfilling)
D-Glucose + Acyl phosphate <=> Carboxylic acid + D-glucose-6-phosphate (rxn11913; conditional)
D-Mannose + Acyl phosphate <=> Carboxylic acid + D-mannose-6-phosphate (rxn11914; conditional)
D-Fructose + Acyl phosphate <=> Carboxylic acid + D-fructose-6-phosphate (rxn11915; conditional)
D-Fructose + Acyl phosphate <=> Carboxylic acid + D-fructose-1-phosphate (rxn11916; conditional)
2 (R)-3-Hydroxybutanoyl-CoA + ((R)-3-Hydroxybutanoyl)(n-2) <=> 2 CoA + Poly-beta-hydroxybutyrate (rxn11920; gapfilling)
6.06e-05 phosphatidylethanolamine ditetradecanoyl + 5.57e-05 phosphatidylethanolamine dihexadecanoyl + 5.15e-05 phosphatidylethanolamine dioctadecanoyl + 5.78e-05 Phosphatidylglycerol ditetradecanoyl + 5.33e-05 Phosphatidylglycerol dihexadecanoyl + 4.95e-05 Phosphatidylglycerol dioctadecanoyl + 5.35e-05 Diisoheptadecanoylphosphatidylethanolamine + 5.35e-05 Dianteisoheptadecanoylphosphatidylethanolamine + 6.06e-05 Diisotetradecanoylphosphatidylethanolamine + 5.8e-05 Diisopentadecanoylphosphatidylethanolamine + 5.8e-05 Dianteisopentadecanoylphosphatidylethanolamine + 5.57e-05 Diisohexadecanoylphosphatidylethanolamine + 5.14e-05 Diisoheptadecanoylphosphatidylglycerol + 5.14e-05 Dianteisoheptadecanoylphosphatidylglycerol + 5.78e-05 Diisotetradecanoylphosphatidylglycerol + 5.55e-05 Diisopentadecanoylphosphatidylglycerol + 5.55e-05 Dianteisopentadecanoylphosphatidylglycerol + 5.33e-05 Diisohexadecanoylphosphatidylglycerol + 2.85e-05 Palmitoylcardiolipin (B. subtilis) + 3.11e-05 Myristoylcardiolipin (B. subtilis) + 2.63e-05 Stearoylcardiolipin (B. subtilis) + 2.74e-05 Isoheptadecanoylcardiolipin (B. subtilis) + 2.74e-05 Anteisoheptadecanoylcardiolipin (B. subtilis) + 2.97e-05 Isopentadecanoylcardiolipin (B. subtilis) + 2.97e-05 Anteisopentadecanoylcardiolipin (B. subtilis) + 2.85e-05 Isohexadecanoylcardiolipin (B. subtilis) <=> Generic lipid content (rxn11921; gapfilling)